Signed pathway graph from NCI-PID. Organism: Homo sapiens.

- p38alpha-beta/MAPKAPK2 activates or gives rise to (+) LSP1; ER81; TSC2; CREB1; MAPK14; TH; HSPB1; YWHAZ; SRF; CDC25B
- p38alpha-beta/MAPKAPK2 promotes (+) regulation of mRNA stability (process)
- YWHAZ (dimer) is a complex of YWHAZ
- LSP1 promotes (+) chemotaxis (process)
- CDC25B/14-3-3 family is a complex of 14-3-3 family, CDC25B
- CDC25B/14-3-3 family promotes (+) G2/M transition checkpoint (process)
- 14-3-3 family/TSC2 is a complex of TSC2, 14-3-3 family
- YWHAZ (dimer)/RAF1 is a complex of RAF1, YWHAZ (dimer)
- p38alpha-beta/MAPKAPK2/TCF3 is a complex of TCF3, p38alpha-beta/MAPKAPK2
- p38alpha-beta/MAPKAPK3 activates or gives rise to (+) HSPB1
- HSPB1 promotes (+) actin cytoskeleton reorganization (process)

Genes (14): CDC25B, CREB1, ETV1, HSPB1, LSP1, MAPK14, MAPKAPK2, MAPKAPK3, RAF1, SRF, TCF3, TH, TSC2, YWHAZ

Pathway: p38 signaling mediated by MAPKAP kinases